A compound

[Properties]
  Formula: C35H52O4
  Exact mass: 536.3866
  Mol weight: 536.78

This compound is Hyperforin.
KEGG compound C07608

[Cross-references]
  CAS: 11079-53-1
  PubChem: 9810
  KNApSAcK: C00034542
  NIKKAJI: J15.315J
